Benzyl alcohol Drug Metabolism Action Pathway (SMP0144111, PW145779)

Organism: Homo sapiens
Category: Drug Action

Compounds and other labels in the diagram
Benzyl alcohol